Category: TCF/LEF
Organism: Homo sapiens
Source: UniProt family, family

Members (4):
1. LEF1, TCF7, TCF7L1, TCF7L2